(-)-Epigallocatechin (cpd08918) in ModelSEED biochemistry

formula C15H14O7, charge 0, mass 306.0; SMILES Oc1cc(O)c2c(c1)O[C@H](c1cc(O)c(O)c(O)c1)[C@H](O)C2; InChIKey XMOCLSLCDHWDHP-IUODEOHRSA-N

Synonyms: 2,3-cis-epigallocatechin; Epigallocatechol; epigallocatechin

KEGG C12136; MetaCyc CPD-10411

Formed in:
- 2 NADP + 7 H+ + Ephdine <=> 2 NADPH + (-)-Epigallocatechin (rxn04398, EC 1.3.1.77)
- 5 H+ + Ephdine <=> (-)-Epigallocatechin (rxn21054, EC 1.3.1.77)
- NADPH + 4 H+ + Ephdine <=> NADP + (-)-Epigallocatechin (rxn31513)
Consumed in:
- 2 NADP + (-)-Epigallocatechin <=> 2 NADPH + 3 H+ + Ephdine (rxn11672, EC 1.3.1.77)
- 2 NAD + (-)-Epigallocatechin <=> 2 NADH + 3 H+ + Ephdine (rxn35644, EC 1.3.1.77)
- beta-Glucogallin + (-)-Epigallocatechin <=> D-Glucose + Epigallocatechin 3-gallate (rxn46232)